Ortholog: sorting nexin-19
KEGG ortholog K17930
Symbol: SNX19

## Functional classification
  KEGG Orthology (KO) > Brite Hierarchies > Protein families: signaling and cellular processes > Domain-containing proteins not elsewhere classified
  Domain-containing proteins not elsewhere classified > Phox homology (PX) domain-containing proteins > Sorting nexins

## Genes in model organisms
  Homo sapiens (human): SNX19
  Mus musculus (house mouse): Snx19
  Rattus norvegicus (rat): Snx19
  Danio rerio (zebrafish): snx19a, snx19b

## References
  Kan A et al. Screening of chondrogenic factors with a real-time fluorescence-monitoring cell line ATDC5-C2ER: identification of sorting nexin 19 as a novel factor. Arthritis Rheum 60:3314-23 (2009) PMID:19877062
